Type: synthetic organic

Targets:
1. Janus kinase 1 [JAK1] (inhibitor, inhibition, non-selective; pKi 10.2; human)
2. Janus kinase 2 [JAK2] (inhibitor, inhibition, non-selective; pKi 10.5; human)
3. Janus kinase 3 [JAK3] (inhibitor, inhibition; pKi 10.2; human)
4. tyrosine kinase 2 [TYK2] (inhibitor, inhibition, non-selective; pKi 8.6; human)

Ligand: nezulcitinib